MET (Homo sapiens): relations recorded in Comparative Toxicogenomics Database
This database curates links between chemicals and genes. Its gene-to-gene pairs are inferred by rule, often only because both genes are linked to the same chemical, so the cited papers may not show a direct effect.

MET catalyses a step that precedes the step catalysed by AGT [PMID 16003179, 32045588]; LPL [PMID 15910848, 32045588]; PPARD [PMID 29289645, 32045588].
MET changes the state of AGT [PMID 26111765, 32045588]; AKT1 [PMID 1374684, 1381348, 2466336, 2833705, 7543144, 7624799 and 119 more]; ALDH3B1 [PMID 20699116, 32045588]; CASP3 [PMID 22729845]; GHRL [PMID 15998659, 32045588]; MAPK1 [PMID 10871282, 11046147, 11118451, 11948414, 22729845]; MAPK3 [PMID 10871282, 11046147, 11118451, 11948414, 22729845]; PPY [PMID 15998659, 32045588]; PYY [PMID 15998659, 32045588]; RPS6; STAT3 [PMID 9153303, 9440692, 11803465, 15838885, 16407846, 17967179 and 2 more]; TP53 [PMID 30658077, 32045588].
MET controls expression of BBC3 [PMID 27689874]; BCL2L11 [PMID 22729845, 27689874]; BIRC2 [PMID 22729845]; BIRC5 [PMID 22729845]; CCND1; CD34; FASN; IL6; PCNA; PTEN; PTGS2; SREBF1; TNF; XIAP [PMID 22729845].
MET controls production of malonaldehyde [PMID 32045588]; triglyceride [PMID 32045588].
MET has its expression controlled by BBC3 [PMID 35022897]; CTNNB1; FOSL1 [PMID 12839939]; HGF; MIR23A [PMID 26115870]; NOG [PMID 27188386]; TP53 [PMID 9920903, 19363521].
MET has its state changed by ABCB1 [PMID 15112361, 25971889]; AQP7 [PMID 11972053, 32406909]; AQP9 [PMID 11972053, 19341753, 32406909]; AS3MT [PMID 28537708, 32406909]; CTSL [PMID 23968587, 32406909]; GSTO1 [PMID 16930657, 32406909]; HGF [PMID 1655790, 7513258, 7708691, 8208547, 8302603, 16113677 and 2 more]; PNP [PMID 12928150, 19248796, 32406909]; SLC22A1 [PMID 24947867, 25971889]; SLCO1A2 [PMID 24947867, 25971889]; SLCO1B1 [PMID 16479312, 24947867, 25971889, 32406909]; SLCO1B3 [PMID 24947867, 25971889]; SLCO2A1 [PMID 24947867, 25971889]; SLCO2B1 [PMID 24947867, 25971889]; SLCO5A1 [PMID 24947867, 25971889].
MET is affected by (-)-epigallocatechin 3-gallate [PMID 19244381]; 1,1,1-Trichloro-2-(o-chlorophenyl)-2-(p-chlorophenyl)ethane [PMID 19371625]; 1-phenyl-1-cyclopentanecarboxylic acid 2-[2-(diethylamino)ethoxy]ethyl ester [PMID 32816093]; 17beta-estradiol [PMID 17640349, 23019147]; 2,2',4,4',5,5'-hexachlorobiphenyl [PMID 23146750]; 2,2',4,4'-Tetrabromodiphenyl ether [PMID 23146750]; 3,3',4,4',5-pentachlorobiphenyl [PMID 23146750, 37080397]; 3-Nitrobenzanthrone [PMID 34036453]; 4-aminosalicylic acid [PMID 32816093]; 5-aza-2'-deoxycytidine [PMID 19363521]; 6alpha-methylprednisolone [PMID 19192274]; 9-cis-retinoic acid [PMID 16192631]; ABT-737 [PMID 27689874]; Arsenic Trioxide [PMID 19769630, 20458559]; CGP 52608 [PMID 28238834]; Copper [PMID 30911355]; DDT [PMID 9070211]; Dasatinib [PMID 21106725]; Dictamnine [PMID 34861243]; Iproniazid [PMID 32816093]; L-ascorbic acid [PMID 21919647]; Lactic Acid [PMID 30851411]; N-methyl-N'-nitro-N-nitrosoguanidine [PMID 12634122]; PCB138 [PMID 21703328]; Phenoxybenzamine [PMID 32816093].
MET is affected by Resveratrol [PMID 19371625, 23146690, 23557933]; S-(1,2-dichlorovinyl)-L-cysteine [PMID 35811015]; Trihexyphenidyl [PMID 32816093]; Tungsten carbide [PMID 18078969]; acetylsalicylic acid [PMID 32816093]; aflatoxin B1 [PMID 27153756, 28943387, 33354967]; all-trans-retinoic acid [PMID 9932610, 15914280, 16051641, 21934132]; amodiaquine [PMID 32816093]; apigenin [PMID 27468969]; aristolochic acid A [PMID 33212167]; arsenite(3-) [PMID 32406909]; azathioprine [PMID 19192274]; benzatropine [PMID 32816093]; benzo[a]pyrene [PMID 20889680, 27901495, 32234424, 36603486]; benzo[a]pyrene diol epoxide I [PMID 19150397]; biperiden [PMID 32816093]; bis(2-ethylhexyl) phthalate [PMID 31163220]; bisphenol A [PMID 19371625, 30951980, 31601247, 32156529]; bromfenac [PMID 32816093]; cabozantinib [PMID 31639374]; cadmium atom [PMID 22562489, 25343777, 33040242]; cadmium dichloride [PMID 12160620]; caffeine [PMID 35688186]; chelator [PMID 30911355]; cisplatin [PMID 20661229].
MET is affected by clavulanic acid [PMID 32816093]; clofarabine [PMID 23146690]; cobalt atom [PMID 18078969]; cobalt dichloride [PMID 19376846]; coumarin [PMID 35688186]; crizotinib [PMID 21266357, 21405128, 21716144, 21812414, 21823617, 22233293 and 5 more]; crocidolite asbestos [PMID 12839939]; cyclosporin A [PMID 27989131]; cyproconazole [PMID 26238599]; diclofenac [PMID 19192274, 32816093]; diethylstilbestrol [PMID 19371625]; dorsomorphin [PMID 27188386]; doxorubicin [PMID 29803840]; entacapone [PMID 32816093]; erlotinib hydrochloride [PMID 21106725, 23894143]; esmolol [PMID 32816093]; ethambutol [PMID 32816093]; etodolac [PMID 32816093]; fexofenadine [PMID 32816093]; fludrocortisone [PMID 32816093]; flutamide [PMID 32816093]; gallic acid [PMID 34408198]; geldanamycin [PMID 26705709]; genistein [PMID 19371625]; ginsenoside Rg1 [PMID 26115870].
MET is affected by heparin [PMID 9083085]; hexadecanoic acid [PMID 25971889]; ivermectin [PMID 32959892]; kaempferol [PMID 19244381]; ketoconazole [PMID 32816093]; licocoumarone [PMID 31838052]; lipopolysaccharide [PMID 35811015, 35953652]; lumiracoxib [PMID 32816093]; malathion [PMID 37047231]; mebendazole [PMID 32816093]; methotrexate [PMID 19192274, 21678067]; methyltestosterone [PMID 27344345]; microcystin-LR [PMID 28062358]; mifepristone [PMID 26115870]; minoxidil [PMID 32816093]; myricetin [PMID 19244381]; nefazodone [PMID 32816093]; nevirapine [PMID 32816093]; nimesulide [PMID 32816093]; nomifensine [PMID 32816093]; ochratoxin A [PMID 25002221]; oleanolic acid [PMID 20726234]; orlistat [PMID 32045588]; osimertinib [PMID 34861243]; oxybutynin [PMID 32816093].
MET is affected by paracetamol [PMID 17585979, 21420995, 22230336]; parecoxib [PMID 35917206]; penbutolol [PMID 32816093]; phentolamine [PMID 32816093]; phenylmercury acetate [PMID 26272509, 27188386]; pioglitazone [PMID 32816093]; piperine; piroxicam [PMID 19192274]; pirprofen [PMID 32816093]; poly(propyleneimine) analog [PMID 16308212]; prednisolone [PMID 19192274]; procyclidine [PMID 32816093]; propofol [PMID 35953652]; protriptyline [PMID 32816093]; quercetin [PMID 19244381, 19877526, 21632981, 25971889]; sevoflurane [PMID 35953652]; sodium arsenite [PMID 20043101, 29361514, 34032870, 37682722]; sodium aurothiomalate [PMID 19192274]; sulindac sulfide [PMID 14710233]; sunitinib [PMID 31533062]; tanespimycin [PMID 22810956]; temozolomide [PMID 31758290]; tert-butyl hydroperoxide [PMID 15336504]; thymoquinone [PMID 32112862]; tienilic acid [PMID 32816093].
MET is affected by tolcapone [PMID 32816093]; trazodone [PMID 32816093]; trichostatin A [PMID 24935251, 26238599]; triclosan [PMID 30510588]; troglitazone [PMID 28973697, 32816093]; valproic acid [PMID 23179753, 24383497, 26238599, 26272509, 27188386, 28001369 and 1 more]; zafirlukast [PMID 32816093]; zearalenone [PMID 19371625].
MET is in a complex with G3BP1; HGF [PMID 15161915]; RORA.